L-Homocitrulline
KEGG compound C02427

Properties:
  Formula: C7H15N3O3
  Exact mass: 189.1113
  Mol weight: 189.21

Reactions:
  Carbamoyl phosphate + L-Lysine <=> Orthophosphate + L-Homocitrulline (R01396, EC 2.1.3.8)

Cross-references:
  CAS: 1190-49-4
  PubChem: 5455
  ChEBI: 17443
  PDB-CCD: YHA[PDBj]
  J-GLOBAL: J14.380D
